# A6H5Z6
Organism: Mus musculus

Receptors in cell-cell communication lists:
1. Bmp15 (Bone morphogenetic protein 15): listed by OmniPath ligrecextra; inhibition
2. Bmp2 (Bone morphogenetic protein 2): listed by OmniPath ligrecextra; inhibition; PMID 15064755
3. Bmp4 (Bone morphogenetic protein 4): listed by OmniPath ligrecextra; inhibition
4. Bmp5 (Bone morphogenetic protein 5): listed by OmniPath ligrecextra; inhibition
5. Bmp6 (Bone morphogenetic protein 6): listed by OmniPath ligrecextra; inhibition
6. Bmp7 (Bone morphogenetic protein 7): listed by OmniPath ligrecextra; inhibition
7. Bmp8a (Bone morphogenetic protein 8A): listed by OmniPath ligrecextra; inhibition
8. Gdf5 (Growth/differentiation factor 5): listed by OmniPath ligrecextra; inhibition
9. Gdf6 (Growth/differentiation factor 6): listed by OmniPath ligrecextra; inhibition
10. Gdf7 (Growth/differentiation factor 7): listed by OmniPath ligrecextra; inhibition